# References for The K+ Channel Accessory Protein (KChAP) Family (TC 8.A.15)

Coetzee, W.A., Y. Amalillo, J. Chiu, A. Chow, D. Lau, T. McCormack, H. Moreno, M.S. Nadal, A. Ozaita, D. Pountney, M. Saganich, E. Vega-Saenz de Miera, and B. Rudy (1999). Molecular diversity of K+ channels. Ann. N.Y. Acad. Sci USA 868: 233-285.
Mangubat, E.Z., T.-T. Tseng, and E. Jakobsson. (2003). Phylogenetic analyses of potassium channel auxiliary subunits. J. Mol. Microbiol. Biotechnol. (in press).